Subunit: MSRB3
Organism: Homo sapiens

Complexes listed under this subunit:
- MSRB3 x2 [PDB; PDB:6q9v, PDB:6qa0]